SynGO synapse annotation of Strn
Organism: Rattus norvegicus
Type: Gene Ontology causal activity model
Rationale: Figure 4-7: immunogold EM of rat striatum tissue showed Striatin (STRN) was localized to dendrites, dendritic spines and (to a lesser extend) PSD. Authors comment on non-postsynaptic localization: "In agreement with previous observations by Castets et al.,[PMID:8769426] axonal processes and terminals, as well as myelinated fibres bundles, were devoid of striatin immunolabelling. So were glial cells, pericytes and endothelial capillary cells.". Experimental description: M&M: "All experiments were carried out on adult female Wistar rats (220-240 g; Iffa-Credo) kept under standard laboratory conditions" antibody: "rabbit anti-striatin antibody (1-3 μg/ml of affinity-purified antibodies directed against peptide II, corresponding to amino acids 191-205), previously characterized by Castets et al.,[3]" PMID:8769426

Annotated activities:
1. activity of Strn [PMID 9607707]
   occurs in: postsynapse (part of glutamatergic synapse (part of striatum)) [PMID 9607707]

Gene products: Strn